tcirg1 PMID:23908015
Organism: Mus musculus
Type: Gene Ontology causal activity model
Gene products: Tcirg1

Activities:
1. activity of Tcirg1 [mutant phenotype: PMID 23908015]
   is causally upstream of or within bone resorption [mutant phenotype: PMID 23908015]
2. activity of Tcirg1 [mutant phenotype: PMID 23908015]
   is causally upstream of or within osteoclast differentiation [mutant phenotype: PMID 23908015]
3. activity of Tcirg1 [mutant phenotype: PMID 23908015]
   is causally upstream of or within autophagy [mutant phenotype: PMID 23908015]
4. activity of Tcirg1 [mutant phenotype: PMID 23908015]
   is causally upstream of or within apoptotic process [mutant phenotype: PMID 23908015] (Osteoclast Apoptosis)
5. activity of Tcirg1 [mutant phenotype: PMID 23908015]
   is causally upstream of or within ruffle organization [mutant phenotype: PMID 23908015]
6. activity of Tcirg1 [mutant phenotype: PMID 23908015]
   is causally upstream of or within establishment of cell polarity [mutant phenotype: PMID 23908015]
7. activity of Tcirg1 [mutant phenotype: PMID 23908015]
   is causally upstream of or within intracellular pH reduction [mutant phenotype: PMID 23908015]
8. activity of Tcirg1 [mutant phenotype: PMID 23908015]
   is causally upstream of or within gene expression [mutant phenotype: PMID 23908015] (expression of LC3II is reduced and expression of p62 is increased in R740S/R740S compared to wild ‐ type osteoclasts)
9. activity of Tcirg1 [mutant phenotype: PMID 23908015]
   is causally upstream of or within autophagosome assembly [mutant phenotype: PMID 23908015]